# iscS-thiI sulfurtransferase complex
Organism: Escherichia coli K-12
Complex Portal accession: CPX-2140

tRNA sulfurtransferase which catalyzes the ATP-dependent transfer of a persulfide sulfur formed at the active site of iscS to tRNA to produce 4-thiouridine in position 8 of tRNAs, which functions as a near-UV photosensor. Also catalyzes the transfer of sulfur to the sulfur carrier protein thiS, forming thiS-thiocarboxylate, a step in the synthesis of thiazole, in the thiamine biosynthesis pathway.

Properties: iscS and thiI are probably bound to each other via a persulfide (-SSH) group binding Cys-328-iscS and Cys-456-thiI.

Gene Ontology: sulfurtransferase complex (GO:1990228); sulfurtransferase activity (GO:0016783); L-cysteine catabolic process (GO:0019448); cysteine desulfurase activity (GO:0031071); L-cysteine binding (GO:1902485); L-cysteine desulfurase complex (GO:1990221); thiamine biosynthetic process (GO:0009228); detection of UV (GO:0009589)

Components:
pyridoxal 5'-phosphate(2-) (CHEBI:597326), 1 copy
iscS (Cysteine desulfurase IscS, UniProt P0A6B7)
thiI (tRNA sulfurtransferase, UniProt P77718)

EC: 2.8.1.4, 2.8.1.7
Rhea reactions: RHEA:24176, RHEA:43892
Evidence: biological system reconstruction evidence based on inference from background scientific knowledge used in manual assertion (ECO:0005547)
References: PMID 10753862